histone deacetylase 10
Class: enzyme
Family: Histone deacetylases (HDACs)
Genes: human HDAC10; mouse Hdac10; rat Hdac10

Ligands:
Approved drug: bufexamac (inhibitor, inhibition; pKd 4.9; human; PMID 21258344)
Approved drug: vorinostat (inhibitor, inhibition; pKi 7.3; human; PMID 20451378)
BML-281 (inhibitor, inhibition; pIC50 7.6; human; PMID 18642892)
CUDC-101 (inhibitor, inhibition, non-selective; pIC50 7.6; human; PMID 20143778)
KA1010 (inhibitor, inhibition; pIC50 6.2; human; PMID 27222932)
compound 30 [PMID: 37057760] (inhibitor, inhibition; pIC50 6.9; human; PMID 37057760)
fimepinostat (inhibitor, inhibition; pIC50 8.6; human; PMID 22693356)
pracinostat (inhibitor, inhibition, non-selective; pIC50 7.4; human; PMID 20197387)
quisinostat (inhibitor, inhibition; pIC50 9.3; human; PMID 19861438)